EC 3.3.2.10: soluble epoxide hydrolase (BRENDA) (part 5 of 26)

Substrates and products (continued):
- trans-1,3-diphenylpropene oxide + H2O -> ?; Solanum tuberosum, cress, Rattus norvegicus, Mus musculus, Homo sapiens [Morisseau 2000, Yu 2000, Fife 2008, Morisseau 2014]
- trans-1,3-diphenylpropene oxide + H2O -> ? (the His-tag of the recombinant enzyme probably interfers with the enzyme activity); Gallus gallus [Harris 2006]
- trans-1,3-diphenylpropene oxide + H2O -> trans-1,3-diphenylpropane-1,2-diol; Homo sapiens [Lee 2017]
- trans-2-methylstyrene oxide + H2O -> ?; Homo sapiens, Cavia porcellus [Schladt 1988b, Miki 1989]
- trans-8-ethylstyrene 7,8-oxide + H2O -> ? (i.e. TESO); Homo sapiens, Rattus norvegicus [Wang 1982]
- trans-9,10-epoxystearate + H2O -> ?; Mus musculus, Homo sapiens, Rattus norvegicus, Oryctolagus cuniculus, Macaca mulatta, Gallus gallus [Wixtrom 1985, Harris 2006]
- trans-9,10-epoxystearate + H2O -> threo-9,10-dihydroxystearate; Glycine max [Blee 1992]
- trans-beta-methyl-styrene oxide + H2O -> ?; Cavia porcellus, Mus musculus, Rattus norvegicus [Ota 1980]
- trans-beta-methylstyrene oxide + H2O -> ?; Cavia porcellus [Miki 1989]
- trans-beta-propylstyrene oxide + H2O -> ?; Mus musculus [Meijer 1985b, Meijer 1988]
- trans-diphenyl propene oxide + H2O -> ?; Homo sapiens [Newman 2003]
- trans-diphenyl-propene oxide + H2O -> ?; Strongylocentrotus purpuratus [Harris 2008]
- trans-diphenyl-propene oxide + H2O -> trans-diphenyl-propene diol; Mus musculus, Homo sapiens, Rattus norvegicus [Burmistrov 2018]
- trans-diphenylpropene oxide + H2O -> ?; Rattus norvegicus, Homo sapiens, Mus musculus [DuTeaux 2004, Yu 2004, Jones 2005, Morisseau 1998, Draper 1999, Lonsdale 2012]
- trans-diphenylpropene oxide + H2O -> ? (recombinant enzyme); Mus musculus, Solanum tuberosum [Draper 1999]
- trans-ethyl styrene oxide + H2O -> ?; Mus musculus, Homo sapiens, Rattus norvegicus, Oryctolagus cuniculus, Macaca mulatta, Cavia porcellus [Wixtrom 1985, Meijer 1985b, Meijer 1988, Miki 1989]
- trans-ethyl styrene oxide + H2O -> ? (trans-beta-ethyl styrene oxide); Rattus norvegicus [Schladt 1988a]
- trans-stilbene oxide + H2O -> 1,2-diphenylethane-1,2-diol; Brassica napus, Arabidopsis thaliana, Solanum tuberosum [Bellevik 2002a, Bellevik 2002b, Stapleton 1994]
- trans-stilbene oxide + H2O -> 1,2-diphenylethane-1,2-diol (2.8% of the activity with 2,3-epoxy-1,3-diphenyl-propane); Mus musculus [Morisseau 2000]
- trans-stilbene oxide + H2O -> 1,2-diphenylethane-1,2-diol (far greater selectivity for trans-stilbene oxide versus cis-stilbene oxide. 5.6% of the activity with 2,3-epoxy-1,3-diphenyl-propane); Solanum tuberosum [Morisseau 2000]
- trans-stilbene oxide + H2O -> 1,2-diphenylethane-1,2-diol (far greater selectivity for trans-stilbene oxide versus cis-stilbene oxide. 84% of the activity with 2,3-epoxy-1,3-diphenyl-propane); Arabidopsis thaliana [Morisseau 2000]
- trans-stilbene oxide + H2O -> 1,2-diphenylethane-1,2-diol (highly selective for the trans-enantiomer. 1% of the activity with 2,3-epoxy-1,3-diphenyl-propane); Rattus norvegicus [Morisseau 2000]
- trans-stilbene oxide + H2O -> ?; Mus musculus, Homo sapiens, Rattus norvegicus, Oryctolagus cuniculus, Macaca mulatta, Cavia porcellus [Wixtrom 1985, Wang 1982, Meijer 1985a, Prestwich 1985, Meijer 1985b, Hammock 1986, Meijer 1988, Schladt 1988a, Miki 1989, Arand 1996, Pinot 1995, Chang 1991, Morisseau 2000, Thomas 1990, Morisseau 1998, Srivastava 2004, Cronin 2003, Lonsdale 2012]
- trans-stilbene oxide + H2O -> ? (greater selectivity for trans-stilbene oxide versus cis-stilbene oxide); Solanum tuberosum, cress [Morisseau 2000]
- trans-stilbene oxide + H2O -> ? (highly selective for the trans-enantiomer. 1.2% of the activity with 2,3-epoxy-1,3-diphenyl-propane); Homo sapiens [Morisseau 2000]

Metals and ions:
- no effect on activity by 1 mM Fe3+; Mus musculus [Draper 1999]
- no effect on activity by 1 mM Mg2+, Ca2+, and Ba2+; Rattus norvegicus [Draper 1999]
- Al3+ (10% inhibition at 1 mM); Mus musculus [Draper 1999]
- Al3+ (20% inhibition at 1 mM); Homo sapiens, Rattus norvegicus [Draper 1999]
- Al3+ (35%% activation at 1 mM); Solanum tuberosum [Draper 1999]
- Ba2+ (20% inhibition at 1 mM); Homo sapiens [Draper 1999]
- Ba2+ (30% inhibition at 1 mM); Solanum tuberosum [Draper 1999]
- Ba2+ (40% inhibition at 1 mM); Mus musculus [Draper 1999]
- Ca2+ (20% inhibition at 1 mM); Mus musculus [Draper 1999]
- Ca2+ (25% inhibition at 1 mM); Homo sapiens [Draper 1999]
- Ca2+ (30% inhibition at 1 mM); Solanum tuberosum [Draper 1999]
- Ca2+ (5 mM, activity is enhanced to 108% of control); Priestia megaterium [Gong 2003]
- Cd2+ (60% inhibition at 1 mM); Solanum tuberosum [Draper 1999]
- Cd2+ (complete inhibition at 1 mM); Mus musculus, Homo sapiens [Draper 1999]
- Cd2+ (nearly complete inhibition at 1 mM); Rattus norvegicus [Draper 1999]
- Ce3+ (enhances activity); Homo sapiens [Newman 2003]
- Co2+ (15% inhibition at 1 mM); Rattus norvegicus [Draper 1999]
- Co2+ (30% inhibition at 1 mM); Homo sapiens, Solanum tuberosum [Draper 1999]
- Co2+ (45% inhibition at 1 mM); Mus musculus [Draper 1999]
- Co2+ (50% of the activation with Mg2+); Homo sapiens [Newman 2003]
- Cu2+ (30% inhibition at 1 mM); Solanum tuberosum [Draper 1999]
- Cu2+ (complete inhibition at 1 mM); Mus musculus [Draper 1999]
- Cu2+ (nearly complete inhibition at 1 mM); Homo sapiens [Draper 1999]
- Cu2+ (over 95% inhibition at 1 mM); Rattus norvegicus [Draper 1999]
- Fe2+ (10% activation at 1 mM); Mus musculus [Draper 1999]
- Fe2+ (10% inhibition at 1 mM); Rattus norvegicus [Draper 1999]
- Fe2+ (15%% activation at 1 mM); Solanum tuberosum [Draper 1999]
- Fe2+ (20% inhibition at 1 mM); Homo sapiens [Draper 1999]
- Fe3+ (15% inhibition at 1 mM); Homo sapiens [Draper 1999]
- Fe3+ (20% inhibition at 1 mM); Rattus norvegicus [Draper 1999]
- Fe3+ (30%% activation at 1 mM); Solanum tuberosum [Draper 1999]
- Hg2+ (70% inhibition at 1 mM); Solanum tuberosum [Draper 1999]
- Hg2+ (complete inhibition at 1 mM); Mus musculus, Homo sapiens, Rattus norvegicus [Draper 1999]
- Mg2+ (20% inhibition at 1 mM); Homo sapiens [Draper 1999]
- Mg2+ (30% inhibition at 1 mM); Mus musculus [Draper 1999]
- Mg2+ (40% inhibition at 1 mM); Solanum tuberosum [Draper 1999]
- Mg2+ (5 mM, activity is enhanced to 112% of control); Priestia megaterium [Gong 2003]
- Mg2+ (enhances activity); Homo sapiens [Newman 2003]
- Mn2+ (20% inhibition at 1 mM); Mus musculus, Solanum tuberosum [Draper 1999]
- Mn2+ (30% inhibition at 1 mM); Homo sapiens [Draper 1999]
- Mn2+ (5 mM, activity is enhanced to 110% of control); Priestia megaterium [Gong 2003]
- Ni2+ (20% inhibition at 1 mM); Rattus norvegicus [Draper 1999]
- Ni2+ (25% inhibition at 1 mM); Homo sapiens [Draper 1999]
- Ni2+ (30% inhibition at 1 mM); Solanum tuberosum [Draper 1999]
- Ni2+ (40% inhibition at 1 mM); Mus musculus [Draper 1999]
- Ni2+ (enhances activity); Homo sapiens [Newman 2003]
- Pb2+ (20% inhibition at 1 mM); Homo sapiens [Draper 1999]
- Pb2+ (25% inhibition at 1 mM); Rattus norvegicus [Draper 1999]
- Pb2+ (30% inhibition at 1 mM); Mus musculus [Draper 1999]
- Pb2+ (60% inhibition at 1 mM); Solanum tuberosum [Draper 1999]
- Zn2+ (40% inhibition at 1 mM); Solanum tuberosum [Draper 1999]
- Zn2+ (complete inhibition at 1 mM); Mus musculus, Homo sapiens [Draper 1999]
- Zn2+ (over 95% inhibition at 1 mM); Rattus norvegicus [Draper 1999]

Activators (+):
- clofibrate induces the enzyme; Mus musculus [Dietze 1991, Dietze 1993b, Haeggstroem 1986]
- clofibrate induces the liver enzyme; Mus musculus [Mullen 1999]
- ethylene induces the enzyme expression in stem and seeds, not in leaves; Glycine max [Arahira 2000]
- inducible isozymes can be induced by e.g. fruit ripening, germination, host-defense, exogenous exposure to hormones, growth; Vicia sativa, Triticum aestivum, Spinacia oleracea, Brassica napus, Ricinus communis, Apium graveolens, Oryza sativa, Ananas comosus, Euphorbia lagascae, Malus pumila [Newman 2005]
- inducible isozymes can be induced by e.g. fruit ripening, germination, host-defense, exogenous exposure to hormones, growth, ethylene induces the enzyme in germinating seeds; Glycine max [Newman 2005]
- inducible isozymes can be induced by e.g. fruit ripening, germination, host-defense, exogenous exposure to hormones, growth, pathogenic fungus infection induces the enzyme in leaves; Citrus jambhiri [Newman 2005]
- inducible isozymes can be induced by e.g. fruit ripening, germination, host-defense, exogenous exposure to hormones, growth, viral infection of the aerial body and the plant induces the enzyme; Nicotiana tabacum [Newman 2005]
- inducible isozymes can be induced by e.g. fruit ripening, germination, host-defense, growth, the enzyme is not affected by cytokinin, abscisic acid, 6-benzylaminopurine, or gibberellin, but highly by methyl jasmonate, auxin, and ethylene, wounding induces the enzyme in leaves; Solanum tuberosum [Newman 2005]
- inducible isozymes can be induced by e.g. fruit ripening, germination, host-defense, growth, the enzyme is not affected by cytokinin, abscisic acid, 6-benzylaminopurine, or gibberellin, while auxin, 2,4-dichlorophenoxy acetic acid, and naphthalene acetic acid induce the enzyme in stem and leaves, drought stress slightly induces the enzmye in stem and leaves; Arabidopsis thaliana [Newman 2005]
- maximal activity with dimethyl formamide as co-solvent, effects of solvents on enzyme activity, overview; Pseudomonas sp. [Li 2003]
- sEH is specifically up-regulated by angiotensin II; Mus musculus, Rattus norvegicus [Ai 2009]
- the enzyme is induced by clofibrate; Cavia porcellus, Homo sapiens, Rattus norvegicus, Sus scrofa, Oryctolagus cuniculus, Mesocricetus auratus, Equus caballus, Macaca mulatta, Papio sp., Mus musculus [Newman 2005]
- the enzyme is induced by clofibrate in liver not in epididymis; Rattus norvegicus [DuTeaux 2004]
- the enzyme is induced by several substances, e.g. 2-acetylfluorene, alpha-1-acetylmethadol, butylated hydroxyanisole, butylated hydroxytoluene, chalcone, gamma-chlordane, 1,2-dibromo-3-chloropropane, ethoxyquin, isosafrole, 3-methylcholanthrene, alpha-naphthoflavone, phenobarbital, polychlorinated and/or polybrominated biphenyls, pregnenolone-16alpha-carbonitrile, and trans-stilbene oxide; Mus musculus, Homo sapiens, Rattus norvegicus, Oryctolagus cuniculus, Macaca mulatta [Wixtrom 1985]
- wounding and methyl jasmonate induce enzyme expression in leaves, while abscisic acid does not; Solanum tuberosum [Stapleton 1994]
- 1-(2-cyanophenyl)-imidazole; Mus musculus, Homo sapiens, Rattus norvegicus, Oryctolagus cuniculus, Macaca mulatta [Wixtrom 1985]
- 1-(2-Isopropylphenyl)-imidazole; Mus musculus, Homo sapiens, Rattus norvegicus, Oryctolagus cuniculus, Macaca mulatta [Wixtrom 1985]
- 1-Benzylimidazole (activates mirosomal activity with styrene oxide as substrate); Homo sapiens [Thomas 1990]
- 4-azafluorene; Mus musculus, Homo sapiens, Rattus norvegicus, Oryctolagus cuniculus, Macaca mulatta [Wixtrom 1985]
- 4-phenylpyridine; Mus musculus, Homo sapiens, Rattus norvegicus, Oryctolagus cuniculus, Macaca mulatta [Wixtrom 1985]
- 5,6-benzoflavone; Mus musculus, Homo sapiens, Rattus norvegicus, Oryctolagus cuniculus, Macaca mulatta [Wixtrom 1985]
- 7,8-Benzoflavone; Mus musculus, Homo sapiens, Rattus norvegicus, Oryctolagus cuniculus, Macaca mulatta [Wixtrom 1985]
- 9-fluorenone; Mus musculus, Homo sapiens, Rattus norvegicus, Oryctolagus cuniculus, Macaca mulatta [Wixtrom 1985]
- Aminotriazole (slight activation); Mus musculus [Meijer 1985b]
- angiotensin II (induces sEH activity); Homo sapiens [Morisseau 2008]
- benzil; Mus musculus, Homo sapiens, Rattus norvegicus, Oryctolagus cuniculus, Macaca mulatta [Wixtrom 1985, Meijer 1985b, Thomas 1990]
- benzil (activates mirosomal activity with styrene oxide as substrate); Homo sapiens [Thomas 1990]
- benzophenone; Mus musculus, Homo sapiens, Rattus norvegicus, Oryctolagus cuniculus, Macaca mulatta [Wixtrom 1985]
- benzyl phenyl ketone; Mus musculus, Homo sapiens, Rattus norvegicus, Oryctolagus cuniculus, Macaca mulatta [Wixtrom 1985]
- chalcone; Mus musculus, Homo sapiens, Rattus norvegicus, Oryctolagus cuniculus, Macaca mulatta [Wixtrom 1985]
- Chalcone oxide; Mus musculus, Homo sapiens, Rattus norvegicus, Oryctolagus cuniculus, Macaca mulatta [Wixtrom 1985]
- Chalcone oxide (substituted chalcone oxides, potent reversible inhibitors); Mus musculus [Hammock 1986]
- Clofibrate (slight inhibition of enzyme from untreated mice, slight activation of the enzyme from clofibrate-treated mice); Mus musculus [Meijer 1985b]
- cyclobenzaprine; Mus musculus, Homo sapiens, Rattus norvegicus, Oryctolagus cuniculus, Macaca mulatta [Wixtrom 1985]
- cyclobenzaprine 9,10-epoxide; Mus musculus, Homo sapiens, Rattus norvegicus, Oryctolagus cuniculus, Macaca mulatta [Wixtrom 1985]
- diphenylcyclopropenone; Mus musculus, Homo sapiens, Rattus norvegicus, Oryctolagus cuniculus, Macaca mulatta [Wixtrom 1985]
- ellipticine; Mus musculus, Homo sapiens, Rattus norvegicus, Oryctolagus cuniculus, Macaca mulatta [Wixtrom 1985, Meijer 1985b]
- ethanol; Mus musculus, Homo sapiens, Rattus norvegicus, Oryctolagus cuniculus, Macaca mulatta [Wixtrom 1985]
- flavone; Mus musculus, Homo sapiens, Rattus norvegicus, Oryctolagus cuniculus, Macaca mulatta [Wixtrom 1985]
- harman; Mus musculus, Homo sapiens, Rattus norvegicus, Oryctolagus cuniculus, Macaca mulatta [Wixtrom 1985]
- Harmane; Mus musculus [Meijer 1985b]
- iodoacetamide; Mus musculus [Meijer 1985b]
- Isoquinoline; Mus musculus, Homo sapiens, Rattus norvegicus, Oryctolagus cuniculus, Macaca mulatta [Wixtrom 1985]
- Metyrapone; Mus musculus, Homo sapiens, Rattus norvegicus, Oryctolagus cuniculus, Macaca mulatta [Wixtrom 1985]
- norharman; Mus musculus, Homo sapiens, Rattus norvegicus, Oryctolagus cuniculus, Macaca mulatta [Wixtrom 1985]
- peroxisome proliferator-activated receptor alpha (strong inducer of sEH); Homo sapiens [Morisseau 2008]
- propyl phenyl ketone; Mus musculus, Homo sapiens, Rattus norvegicus, Oryctolagus cuniculus, Macaca mulatta [Wixtrom 1985]
- Quinoline; Mus musculus, Homo sapiens, Rattus norvegicus, Oryctolagus cuniculus, Macaca mulatta [Wixtrom 1985]
- Tween-80 (when the cosolvent DMSO is replaced by an emulsifier (Tween-80, 0.5% w/v) as an alternative additive to help disperse the water-insoluble substrate, the apparent activity of the epoxide hydrolase significantly increased by about 1.8fold); Priestia megaterium [Gong 2003]

Inhibitors (-):
- IC50 values with different substrates and structure-activity relationships of enzyme inhibitors, development of an in vitro inhibition assay using fluorogenic substrates; Homo sapiens, Mus musculus [Jones 2005]
- Inhibitors of human sEH are effective drug candidates for the treatment of cardiovascular diseases, inhibitor screening with recombinant enzyme, overview; Homo sapiens [Nishi 2010]
- N-acetyl imidazole, N-bromosuccimide, cyclohexandione, acetaldehyde/borohydride and benzaldehyde/borohydride are poor inhibitors, no inhibition by PMSF and diisopropyl fluorophosphate, no inhibition by amino-, guanido-, or activated serine-selective reagents; Homo sapiens [Dietze 1993a]
- N-benzylbenzamides are a merged scaffold for orally available dual soluble epoxide hydrolase/peroxisome proliferator-activated receptor gamma modulators, synthesis and inhibitory potencies, overview. Design of dual-target ligands that target soluble epoxide hydrolase (sEH) and the peroxisome proliferator-activated receptor type gamma (PPARgamma). Simultaneous modulation of sEH and PPARgamma can improve diabetic conditions and hypertension at once; Homo sapiens [Bloecher 2016]
- QSAR and classification in a seven-discriptor model of enzyme inhibition by 348 urea-like compounds, IC50 ranging from 60 nM to 0.5 mM, overview; Homo sapiens [McElroy 2003]
- SEH inhibition antagonizes neointimal formation in vivo in an endothelium-dependent manner; Rattus norvegicus [Simpkins 2010]
- administration of an sEH inhibitor significantly attenuates LPS-mediated induction of hepatic COX-2 expression and circulating PGE2 levels in mice; Mus musculus [Deng 2010]
- cyclohexandione is a poor inhibitor, no inhibition by amino-, guanido-, or activated serine-selective reagents; Mus musculus [Dietze 1993a]
- design and synthesis of a series of potent nicotinamide inhibitors of soluble epoxides hydrolase, structure-guided optimization, overview; Homo sapiens, Rattus norvegicus [Taylor 2009]
- design and synthesis of small molecule enzyme inhibitors; Mus musculus [Marino 2009]
- design and synthesis of three substituted cyclopropyl urea derivatives as strong sEH inhibitors using X-ray co-crystal structure of sEH catalytic domain and 3-[4-[(1-[[(1S,2R)-2-phenylcyclopropyl]carbamoyl]piperidin-4-yl)oxy]phenyl]propanoic acid, overview. cis-Configuration together with a phenyl group result in increased human and rat sEH inhibitory activity with minimal species difference; Homo sapiens, Rattus norvegicus [Takai 2015]
- evaluation of spirocyclic secondary amine-derived trisubstituted ureas as highly potent, bioavailable and selective soluble epoxide hydrolase inhibitors, overview; Homo sapiens, Rattus norvegicus [Shen 2009a]
- identification of N-ethylmethylamine as a scaffold for inhibitors of soluble epoxide hydrolase by crystallographic fragment screening, overview. N-Ethylmethylamine is identified as a promising scaffold that forms hydrogen bonds with the catalytic residues of sEH, Asp335, Tyr383, and Tyr466. Compounds containing this scaffold are selected from a chemical library and evaluated for inhibitory potency. Enzyme-inhibitor interaction analysis; Homo sapiens [Amano 2015]
- in vitro and in vivo metabolism of N-adamantyl substituted urea-based soluble epoxide hydrolase inhibitors, identification of ligands structures by mass spectrometry and NMR spectroscopy, overview; Homo sapiens, Mus musculus, Rattus norvegicus [Liu 2015]
- inhibition mechanism of sulfates, sulfonates, and phosphonates; Homo sapiens [Tran 2005]
- inhibition of soluble epoxide hydrolase attenuated atherosclerosis, abdominal aortic aneurysm formation, and dyslipidemia. It downregulates the expression of proinflammatory mediators in the aortic tissue and in the blood; Mus musculus [Zhang 2009a]
- inhibitor screening and structure-function analysis, overview; Homo sapiens [Falck 2009]
- inhibitor screening, design, and synthesis, overview. Inhibition of sEH leads to an increase in epoxyeicosatrienoic acids resulting in the potentiation of their anti-inflammatory and vasodilatory effects; Rattus norvegicus [Eldrup 2010]
- inhibitor synthesis, overview, inhibition mechanisms, overview; Mus musculus [Dietze 1991]
- inhibitory potency and metabolic stability of adamantyl ureas and diureas bearing substituents in bridgehead positions of adamantane and/or spacers between urea groups and adamantane group. Comparison of the effects of the inhibitors on human, rat, and murine enzymes, overview; Homo sapiens, Mus musculus, Rattus norvegicus [Burmistrov 2018]
- interaction of the enzyme with anthocyanin derivatives, molecular docking study, molecular dynamics study, overview. The molecular docking study shows a small pocket next to the active site, which is thought to be a common allosteric site, which probably is the binding site of noncompetitive and mixed inhibitors. Moreover, the anthocyanin core is located at the hydrophobic position of the inner allosteric site. The sugar moiety interacts with amino acid residues on the outside of the allosteric site. In particular, the hydroxyl group in the sugar of the compounds is bonded with the nitrogen of Trp525. The amino acid residue may play a key role in forming hydrogen bonds with the anthocyanin glycoside. Additionally, the molecular dynamics study confirms that anthocyanin 4 can form hydrogen bonds with this residue for 10 ns; Homo sapiens [Kim 2018]
- intervention with fish oil, but not with docosahexaenoic acid, results in significantly lower levels of hepatic sEH levels with time compared with high-oleic acid sunflower-seed oil, but the treatment does not influence atherosclerosis; Mus musculus [Mavrommatis 2010]
- irreversible inhibition mechanism of chalcone oxide derivatives, quantitative structure-activity relationship, QSAR, overview; Homo sapiens, Mus musculus [Morisseau 1998]
- lipopolysaccharide has an effect on sEH expression and function, as evident from a significant down-regulation of Ephx2 mRNA; Mus musculus [Fife 2008]
- metal chelators like 1,10-phenanthroline, 1,7-phenanthroline, EDTA, EGTA, and dipicolinic acid preserve enzyme activity in presence of metal ions; Homo sapiens, Solanum tuberosum [Draper 1999]
- most enzyme inhibitors do not influence the enzyme's phosphatase activity; Homo sapiens [Morisseau 2005]
- no inhibition by Fe2+ and Fe3+ at 1 mM, metal chelators like 1,10-phenanthroline, 1,7-phenanthroline, EDTA, EGTA, and dipicolinic acid preserve enzyme activity in presence of metal ions; Mus musculus [Draper 1999]
- no inhibition by Mn2+, Ba2+, Mg2+, and Ca2+ at 1 mM, metal chelators like 1,10-phenanthroline, 1,7-phenanthroline, EDTA, EGTA, and dipicolinic acid preserve enzyme activity in presence of metal ions; Rattus norvegicus [Draper 1999]
- no inhibition by sunitinib, another vascular endothelial growth factor receptor. The classical sEH inhibitors do not cause growth inhibition and apoptosis and do not synergize with sorafenib; Homo sapiens [Liu 2009b]

References:
[Wixtrom 1985] Wixtrom, R.N.; Hammock, B.D. Membrane-bound and soluble-fraction epoxide hydrolases (1985), Biochem. Pharmacol. Toxicol., 1, 1-93.
[Ota 1980] Ota, K.; Hammock, B.D. Cytosolic and microsomal epoxide hydrolases: differential properties in mammalian liver (1980), Science, 207, 1479-1481.
[Wang 1982] Wang, P.; Meijer, J.; Guengerich, F.P. Purification of human liver cytosolic epoxide hydrolase and comparison to the microsomal enzyme (1982), Biochemistry, 21, 5769-5776.
[Meijer 1985a] Meijer, J.; Depierre, J.W. Properties of cytosolic epoxide hydrolase purified from the liver of untreated and clofibrate-treated mice. Purification procedure and physiochemical characterization of the pure enzymes (1985), Eur. J. Biochem., 148, 421-430.
[Prestwich 1985] Prestwich, G.D.; Hammock, B.D. Rapid purification of cytosolic epoxide hydrolase from normal and clofibrate-treated animals by affinity chromatography (1985), Proc. Natl. Acad. Sci. USA, 82, 1663-1667.
[Meijer 1985b] Meijer, J.; Depierre, J.W. Properties of cytosolic epoxide hydrolase purified from the liver of untreated and clofibrate-treated mice. Characterization of optimal assay conditions, substrate specificity and effects of modulators on the catalytic activity (1985), Eur. J. Biochem., 150, 7-16.
[Hammock 1986] Hammock, B.D.; Prestwich, G.D.; Loury, D.N.; Cheung, P.Y.K.; Eng, W.S.; Park, S.K.; Moody, D.E.; Silva, M.H.; Wixtrom, R.N. Comparison of crude and affinity purified cytosolic epoxide hydrolases from hepatic tissue of control and clofibrate-fed mice (1986), Arch. Biochem. Biophys., 244, 292-309.
[Meijer 1988] Meijer, J.; DePierre, J.W. Cytosolic epoxide hydrolase (1988), Chem. Biol. Interact., 64, 207-249.
[Schladt 1988a] Schladt, L.; Hartman, R.; Woerner, W.; Thomas, H.; Oesch, F. Purification and characterization of rat-liver cytosolic epoxide hydrolase (1988), Eur. J. Biochem., 176, 31-37.
[Schladt 1988b] Schladt, L.; Thomas, H.; Hartmann, R.; Oesch, F. Human liver cytosolic epoxide hydrolases (1988), Eur. J. Biochem., 176, 715-723.
[Miki 1989] Miki, I.; Shimizu, T.; Seyama, Y.; Kitamura, S.; Yamaguchi, K.; Sano, H.; Ueno, H.; Hiratsuka, A.; Watanabe, T. Enzymic conversion of 11,12-leukotriene A4 to 11,12-dihydroxy-5,14-cis-7,9-trans-eicosatetraenoic acid. Purification of an epoxide hydrolase from the guinea pig liver cytosol (1989), J. Biol. Chem., 264, 5799-5805.
[Arand 1996] Arand, M.; Wagner, H.; Oesch, F. Asp333, Asp495, and His523 form the catalytic triad of rat soluble epoxide hydrolase (1996), J. Biol. Chem., 271, 4223-4229.
[Pinot 1995] Pinot, F.; Grant, D.F.; Beetham, J.K.; Parker, A.G.; Borhan, B.; Landt, S.; Jones, A.D.; Hammock, B.D. Molecular and biochemical evidence for the involvement of the Asp-333-His-523 pair in the catalytic mechanism of soluble epoxide hydrolase (1995), J. Biol. Chem., 270, 7968-7974.
[Blee 1992] Blee, E.; Schuber, F. Occurence of fatty acid epoxide hydrolases in soybean (Glycine max) (1992), Biochem. J., 282, 711-714.
[Chang 1991] Chang, C.; Gill, S.S. Purification and characterization of an epoxide hydrolase from the peroxisomal fraction of mouse liver (1991), Arch. Biochem. Biophys., 285, 276-284.
[Morisseau 2000] Morisseau, C.; Beetham, J.K.; Pinot, F.; Debernard, S.; Newman, J.W.; Hammock, B.D. Cress and potato soluble epoxide hydrolases: purification, biochemical characterization, and comparison to mammalian enzymes (2000), Arch. Biochem. Biophys., 378, 321-332.
[Thomas 1990] Thomas, H.; Schladt, L.; Doehmer, J.; Knehr, M.; Oesch, F. Rat and human liver cytosolic epoxide hydrolases: evidence for multiple forms at the level of protein and mRNA (1990), Environ. Health Perspect., 88, 49-55.
[Li 2003] Li, C.; Liu, Q.; Song, X.; Ding, D.; Ji, A.; Qu, Y. Epoxide hydrolase-catalyzed resolution of ethyl 3-phenylglycidate using whole cells of Pseudomonas sp (2003), Biotechnol. Lett., 25, 2113-2116.
[Bellevik 2002a] Bellevik, S.; Zhang, J.; Meijer, J. Brassica napus soluble epoxide hydrolase (BNSEH1) (2002), Eur. J. Biochem., 269, 5295-5302.
[Newman 2003] Newman, J.W.; Morisseau, C.; Harris, T.R.; Hammock, B.D. The soluble epoxide hydrolase encoded by EPXH2 is a bifunctional enzyme with novel lipid phosphate phosphatase activity (2003), Proc. Natl. Acad. Sci. USA, 100, 1558-1563.
[Bellevik 2002b] Bellevik, S.; Summerer, S.; Meijer, J. Overexpression of Arabidopsis thaliana soluble epoxide hydrolase 1 in Pichia pastoris and characterisation of the recombinant enzyme (2002), Protein Expr. Purif., 26, 65-70.
[DuTeaux 2004] DuTeaux, S.B.; Newman, J.W.; Morisseau, C.; Fairbairn, E.A.; Jelks, K.; Hammock, B.D.; Miller, M.G. Epoxide hydrolases in the rat epididymis: possible roles in xenobiotic and endogenous fatty acid metabolism (2004), Toxicol. Sci., 78, 187-195.
[Yu 2004] Yu, Z.; Davis, B.B.; Morisseau, C.; Hammock, B.D.; Olson, J.L.; Kroetz, D.L.; Weiss, R.H. Vascular localization of soluble epoxide hydrolase in the human kidney (2004), Am. J. Physiol., 286, F720-726.
[Jones 2005] Jones, P.D.; Wolf, N.M.; Morisseau, C.; Whetstone, P.; Hock, B.; Hammock, B.D. Fluorescent substrates for soluble epoxide hydrolase and application to inhibition studies (2005), Anal. Biochem., 343, 66-75.
[Morisseau 2005] Morisseau, C.; Hammock, B.D. Epoxide hydrolases: mechanisms, inhibitor designs, and biological roles (2005), Annu. Rev. Pharmacol. Toxicol., 45, 311-333.
[Morisseau 1998] Morisseau, C.; Du, G.; Newman, J.W.; Hammock, B.D. Mechanism of mammalian soluble epoxide hydrolase inhibition by chalcone oxide derivatives (1998), Arch. Biochem. Biophys., 356, 214-228.
[Srivastava 2004] Srivastava, P.K.; Sharma, V.K.; Kalonia, D.S.; Grant, D.F. Polymorphisms in human soluble epoxide hydrolase: effects on enzyme activity, enzyme stability, and quarternary structure (2004), Arch. Biochem. Biophys., 427, 164-169.
[Dietze 1991] Dietze, E.C.; Kuwano, E.; Casa, J.; Hammock, B.D. Inhibition of cytosolic epoxide hydrolase by trans-3-phenylglycidols (1991), Biochem. Pharmacol., 42, 1163-1175.
[Tran 2005] Tran, K.L.; Aronov, P.A.; Tanaka, H.; Newman, J.W.; Hammock, B.D.; Morisseau, C. Lipid sulfates and sulfonates are allosteric competitive inhibitors of the N-terminal phosphatase activity of the mammalian soluble poxide hydrolase (2005), Biochemistry, 44, 12179-12187.
[Yu 2000] Yu, Z.; Xu, F.; Huse, L.M.; Morisseau, C.; Draper, A.J.; Newman, J.W.; Parker, C.; Graham, L.; Engler, M.M.; Hammock, B.D.; Zeldin, D.C.; Kroetz, D.L. Soluble epoxide hydrolase regulates hydrolysis of vasoactive epoxyeicosatrienoic acids (2000), Circ. Res., 87, 992-998.
[Dietze 1993a] Dietze, E.C.; Stephens, J.; Magdalou, J.; Bender, D.M.; Moyer, M.; Fowler, B.; Hammock, B.D. Inhibition of human and murine cytosolic epoxide hydrolase by group-selective reagents (1993), Comp. Biochem. Physiol. B, 104, 299-308.
[Arahira 2000] Arahira, M.; Nong, V.H.; Udaka, K.; Fukazawa, C. Purification, molecular cloning and ethylene-inducible expression of a soluble-type epoxide hydrolase from soybean (Glycine max [L.] Merr.) (2000), Eur. J. Biochem., 267, 2649-2657.
[Mullen 1999] Mullen, R.T.; Trelease, R.N.; Duerk, H.; Arand.M.; Hammock, B.D.; Oesch, F.; Grant, D.F. Differential subcellular localization of endogenous and transfected soluble epoxide hydrolase in mammalian cells: evidence for isozyme variants (1999), FEBS Lett., 445, 301-305.
[Dietze 1993b] Dietze, E.D.; Kuwano, E.; Hammock, B.D. The interaction of cytosolic epoxide hydrolase with chiral epoxides (1993), Int. J. Biochem., 25, 43-52.
[Haeggstroem 1986] Haeggstroem, J.; Meijer, J.; Radmark, O. Leukotriene A4. Enzymatic conversion into 5,6-dihydroxy-7,9,11,14-eicosatetraenoic acid by mouse liver cytosolic epoxide hydrolase (1986), J. Biol. Chem., 261, 6332-6337.
[McElroy 2003] McElroy, N.R.; Jurs, P.C. QSAR and classification of murine and human soluble epoxide hydrolase inhibition by urea-like compounds (2003), J. Med. Chem., 46, 1066-1080.
[Stapleton 1994] Stapleton, A.; Beetham, J.K.; Pinot, F.; Garbarino, J.E.; Rockhold, D.R.; Friedman, M.; Hammock, B.D.; Belknap, W.R. Cloning and expression of soluble epoxide hydrolase from potato (1994), Plant J., 6, 251-258.
[Harris 2006] Harris, T.R.; Morisseau, C.; Walzem, R.L.; Ma, S.J.; Hammock, B.D. The cloning and characterization of a soluble epoxide hydrolase in chicken (2006), Poult. Sci., 85, 278-287.
[Cronin 2003] Cronin, A.; Mowbray, S.; Duerk, H.; Homburg, S.; Fleming, I.; Fisslthaler, B.; Oesch, F.; Arand, M. The N-terminal domain of mammalian soluble epoxide hydrolase is a phosphatase (2003), Proc. Natl. Acad. Sci. USA, 100, 1552-1557.
[Newman 2005] Newman, J.W.; Morisseau, C.; Hammock, B.D. Epoxide hydrolases: their roles and interactions with lipid metabolism (2005), Prog. Lipid Res., 44, 1-51.
[Draper 1999] Draper, A.J.; Hammock, B.D. Inhibition of soluble and microsomal epoxide hydrolase by zinc and other metals (1999), Toxicol. Sci., 52, 26-32.
[Gong 2003] Gong, P.F.; Xu, J.H.; Tang, Y.F.; Wu, H.Y. Improved catalytic performance of Bacillus megaterium epoxide hydrolase in a medium containing Tween-80 (2003), Biotechnol. Prog., 19, 652-654.
[Harris 2008] Harris, T.R.; Aronov, P.A.; Hammock, B.D. Soluble epoxide hydrolase homologs in Strongylocentrotus purpuratus suggest a gene duplication event and subsequent divergence (2008), DNA Cell Biol., 27, 467-477.
[Fife 2008] Fife, K.L.; Liu, Y.; Schmelzer, K.R.; Tsai, H.J.; Kim, I.H.; Morisseau, C.; Hammock, B.D.; Kroetz, D.L. Inhibition of soluble epoxide hydrolase does not protect against endotoxin-mediated hepatic inflammation (2008), J. Pharmacol. Exp. Ther., 327, 707-715.
[Morisseau 2008] Morisseau, C.; Hammock, B.D. Gerry Brooks and epoxide hydrolases: four decades to a pharmaceutical (2008), Pest Manag. Sci., 64, 594-609.
[Ai 2009] Ai, D.; Pang, W.; Li, N.; Xu, M.; Jones, P.D.; Yang, J.; Zhang, Y.; Chiamvimonvat, N.; Shyy, J.Y.; Hammock, B.D.; Zhu, Y. Soluble epoxide hydrolase plays an essential role in angiotensin II-induced cardiac hypertrophy (2009), Proc. Natl. Acad. Sci. USA, 106, 564-569.
[Simpkins 2010] Simpkins, A.N.; Rudic, R.D.; Roy, S.; Tsai, H.J.; Hammock, B.D.; Imig, J.D. Soluble epoxide hydrolase inhibition modulates vascular remodeling (2010), Am. J. Physiol. Heart Circ. Physiol., 298, H795-H806.
[Zhang 2009a] Zhang, L.N.; Vincelette, J.; Cheng, Y.; Mehra, U.; Chen, D.; Anandan, S.K.; Gless, R.; Webb, H.K.; Wang, Y.X. Inhibition of soluble epoxide hydrolase attenuated atherosclerosis, abdominal aortic aneurysm formation, and dyslipidemia (2009), Arterioscler. Thromb. Vasc. Biol., 29, 1265-1270.
[Shen 2009a] Shen, H.C.; Ding, F.X.; Wang, S.; Xu, S.; Chen, H.S.; Tong, X.; Tong, V.; Mitra, K.; Kumar, S.; Zhang, X.; Chen, Y.; Zhou, G.; Pai, L.Y.; Alonso-Galicia, M.; Chen, X.; Zhang, B.; Tata, J.R.; Berger, J.P.; Colletti, S.L. Discovery of spirocyclic secondary amine-derived tertiary ureas as highly potent, selective and bioavailable soluble epoxide hydrolase inhibitors (2009), Bioorg. Med. Chem. Lett., 19, 3398-3404.
[Taylor 2009] Taylor, S.J.; Soleymanzadeh, F.; Eldrup, A.B.; Farrow, N.A.; Muegge, I.; Kukulka, A.; Kabcenell, A.K.; De Lombaert, S. Design and synthesis of substituted nicotinamides as inhibitors of soluble epoxide hydrolase (2009), Bioorg. Med. Chem. Lett., 19, 5864-5868.
[Eldrup 2010] Eldrup, A.B.; Soleymanzadeh, F.; Farrow, N.A.; Kukulka, A.; De Lombaert, S. Optimization of piperidyl-ureas as inhibitors of soluble epoxide hydrolase (2010), Bioorg. Med. Chem. Lett., 20, 571-575.
[Mavrommatis 2010] Mavrommatis, Y.; Ross, K.; Rucklidge, G.; Reid, M.; Duncan, G.; Gordon, M.J.; Thies, F.; Sneddon, A.; de Roos, B. Intervention with fish oil, but not with docosahexaenoic acid, results in lower levels of hepatic soluble epoxide hydrolase with time in apoE knockout mice (2010), Br. J. Nutr., 103, 16-24.
[Marino 2009] Marino, J.P. Soluble epoxide hydrolase, a target with multiple opportunities for cardiovascular drug discovery (2009), Curr. Top. Med. Chem., 9, 452-463.
[Falck 2009] Falck, J.; Kodela, R.; Manne, R.; Atcha, K.; Puli, N.; Dubasi, N.; Manthati, V.; Capdevila, J.; Yi, X.; Goldman, D.; Morisseau, C.; Hammock, B.; Campbell, W. 14,15-Epoxyeicosa-5,8,11-trienoic acid (14,15-EET) surrogates containing epoxide bioisosteres: Influence upon vascular relaxation and soluble epoxide hydrolase inhibition (2009), J. Med. Chem., 52, 5069-5075.
[Deng 2010] Deng, Y.; Theken, K.N.; Lee, C.R. Cytochrome P450 epoxygenases, soluble epoxide hydrolase, and the regulation of cardiovascular inflammation (2010), J. Mol. Cell. Cardiol., 48, 331-341.
[Liu 2009b] Liu, J.Y.; Park, S.H.; Morisseau, C.; Hwang, S.H.; Hammock, B.D.; Weiss, R.H. Sorafenib has soluble epoxide hydrolase inhibitory activity, which contributes to its effect profile in vivo (2009), Mol. Cancer Ther., 8, 2193-2203.
[Nishi 2010] Nishi, K.; Kim, I.H.; Ma, S.J. Expression of the human soluble epoxide hydrolase in Escherichia coli by auto-induction for the study of high-throughput inhibition assays (2010), Protein Expr. Purif., 69, 34-38.
[Lonsdale 2012] Lonsdale, R.; Hoyle, S.; Grey, D.T.; Ridder, L.; Mulholland, A.J. Determinants of reactivity and selectivity in soluble epoxide hydrolase from quantum mechanics/molecular mechanics modeling (2012), Biochemistry, 51, 1774-1786.
[Morisseau 2014] Morisseau, C.; Wecksler, A.T.; Deng, C.; Dong, H.; Yang, J.; Lee, K.S.; Kodani, S.D.; Hammock, B.D. Effect of soluble epoxide hydrolase polymorphism on substrate and inhibitor selectivity and dimer formation (2014), J. Lipid Res., 55, 1131-1138.
[Lee 2017] Lee, K.S.; Henriksen, N.M.; Ng, C.J.; Yang, J.; Jia, W.; Morisseau, C.; Andaya, A.; Gilson, M.K.; Hammock, B.D. Probing the orientation of inhibitor and epoxy-eicosatrienoic acid binding in the active site of soluble epoxide hydrolase (2017), Arch. Biochem. Biophys., 613, 1-11 .
[Liu 2015] Liu, J.Y.; Tsai, H.J.; Morisseau, C.; Lango, J.; Hwang, S.H.; Watanabe, T.; Kim, I.H.; Hammock, B.D. In vitro and in vivo metabolism of N-adamantyl substituted urea-based soluble epoxide hydrolase inhibitors (2015), Biochem. Pharmacol., 98, 718-731 .
[Burmistrov 2018] Burmistrov, V.; Morisseau, C.; Harris, T.R.; Butov, G.; Hammock, B.D. Effects of adamantane alterations on soluble epoxide hydrolase inhibition potency, physical properties and metabolic stability (2018), Bioorg. Chem., 76, 510-527 .
[Amano 2015] Amano, Y.; Tanabe, E.; Yamaguchi, T. Identification of N-ethylmethylamine as a novel scaffold for inhibitors of soluble epoxide hydrolase by crystallographic fragment screening (2015), Bioorg. Med. Chem., 23, 2310-2317 .
[Takai 2015] Takai, K.; Chiyo, N.; Nakajima, T.; Nariai, T.; Ishikawa, C.; Nakatani, S.; Ikeno, A.; Yamamoto, S.; Sone, T. Three-dimensional rational approach to the discovery of potent substituted cyclopropyl urea soluble epoxide hydrolase inhibitors (2015), Bioorg. Med. Chem. Lett., 25, 1705-1708 .
[Kim 2018] Kim, J.H.; Cho, I.S.; Ryu, J.; Lee, J.S.; Kang, J.S.; Kang, S.Y.; Kim, Y.H. In vitro and in silico investigation of anthocyanin derivatives as soluble epoxide hydrolase inhibitors (2018), Int. J. Biol. Macromol., 112, 961-967 .
[Bloecher 2016] Bloecher, R.; Lamers, C.; Wittmann, S.K.; Merk, D.; Hartmann, M.; Weizel, L.; Diehl, O.; Brueggerhoff, A.; Boss, M.; Kaiser, A.; Schader, T.; Goebel, T.; Grundmann, M.; Angioni, C.; Heering, J.; Geisslinger, G.; Wurglics, M.; Kostenis, E.; Bruene, B.; Steinhilber, D.; Schubert-Zsilavecz, M.; Kahn, K.a.h.n.t. N-Benzylbenzamides a novel merged scaffold for orally available dual soluble epoxide hydrolase/peroxisome proliferator-activated receptor gamma modulators (2016), J. Med. Chem., 59, 61-81 .